Pathway figure: Identification and Functional Analysis of the Cell Proliferation Regulator, Insulin-like Growth Factor 1 (IGF1) in Freshwater Pearl Mussel (Hyriopsis cumingii)
Paper: Identification and Functional Analysis of the Cell Proliferation Regulator, Insulin-like Growth Factor 1 (IGF1) in Freshwater Pearl Mussel (Hyriopsis cumingii). Xuenan Li, et al. Biology (Basel). 2022 Sep;11(9):1369. PMC9495379, F1

Caption: Diagram showing the intracellular signaling pathway of IGF1.
